Organism: Homo sapiens

Regulation collected from pathway and interaction resources:
- MYC (Myc proto-oncogene protein) inhibits [this gene product] [SPIKE; PMID 17093053]
- RPS27A+UBA1 complex activates [this gene product] [SIGNOR; PMID 34199813]
- RPS27A+UBA6 complex activates [this gene product] [SIGNOR; PMID 34199813]
- UBA1+UBA52 complex activates [this gene product] [SIGNOR; PMID 34199813]
- UBA1+UBB complex activates [this gene product] [SIGNOR; PMID 34199813]
- UBA1+UBC complex activates [this gene product] [SIGNOR; PMID 34199813]
- UBA52+UBA6 complex activates [this gene product] [SIGNOR; PMID 34199813]
- UBA6+UBB complex activates [this gene product] [SIGNOR; PMID 34199813]
- UBA6+UBC complex activates [this gene product] [SIGNOR; PMID 34199813]
- AR (Androgen receptor) induces transcription of [this gene product] [DoRothEA-A, DoRothEA-reviews, HTRIdb, DoRothEA confidence A; PMID 17721441, 20610535]
- CTBP1 (C-terminal-binding protein 1) represses transcription of [this gene product] [SIGNOR; PMID 21044962]
- E2F4 (Transcription factor E2F4) regulates transcription of [this gene product] [HTRIdb; PMID 17531812]
- FOXP3 (Forkhead box protein P3) regulates transcription of [this gene product] [HTRIdb; PMID 20554955]
- HDAC1 (Histone deacetylase 1) represses transcription of [this gene product] [SIGNOR; PMID 21044962]
- HIF1A (Hypoxia-inducible factor 1-alpha) regulates transcription of [this gene product] [HTRIdb; PMID 19828020]
- SNAI2 (Zinc finger protein SNAI2) represses transcription of [this gene product] [ExTRI, NTNU.Curated, SIGNOR, TRRUST, DoRothEA confidence D; PMID 21044962]
- Transcription factors without a cited paper, each regulates transcription of [this gene product]: MYC [ENCODE-proximal, ReMap, RegNetwork, TRED, DoRothEA confidence B]
- Binding partners, no direction known: AMFR [Lit-BM-17, SPIKE; PMID 19549727, 19690564]; BFAR [HINT, Lit-BM-17, SPIKE; PMID 21068390, 19549727]; BIRC2 [DIP, HINT, InnateDB, Lit-BM-17, Wang; PMID 25383668, 12525502, 21113135, 12867425]; BIRC3 [HINT, InnateDB, Lit-BM-17; PMID 12525502, 21113135, 21331077]; BMI1 [HINT, Lit-BM-17; PMID 16714294, 21772249, 24614341, 26151332, 33589814]; CBL [HINT, Wang; PMID 20675402, 23799367, 31120930]; CHFR [HINT, Lit-BM-17, SPIKE; PMID 11912157, 23268447, 19549727]; DTX2 [HuRI, IntAct; PMID 25416956, 32296183]; DTX3 [HuRI, IntAct, SPIKE; PMID 19549727, 32296183]; DTX3L [HPRD, Lit-BM-17, SPIKE; PMID 12670957, 19549727]; ITCH [HINT, InnateDB; PMID 23644597, 25723849, 30017913, 19881509]; MEX3B [HPRD, Lit-BM-17, SPIKE; PMID 16169070, 21900206]; MIB1 [HINT, Lit-BM-17; PMID 24239288, 19690564]; MID1 [HINT, HuRI, IntAct, Lit-BM-17, SPIKE; PMID 21143188, 22613722, 25207814, 25278022, 28760657, 19549727, 25416956, 31515488, 32296183]; MID2 [HINT, HuRI, Lit-BM-17; PMID 21143188]; MUL1 [HINT, Lit-BM-17, SPIKE; PMID 21597459, 28763789, 31929179, 19690564]; NEDD4 [HINT, HPRD, Lit-BM-17; PMID 12230472, 12890487, 18498243, 21399620, 21813641, 23195959, 23460917, 23644597, 24141722, 24831002, 25216516, 25438670, 27917940, 32597834, 33962630, 36446968, 9990509]; OTUB1 [HINT, HuRI, IntAct, Lit-BM-17, SPIKE; PMID 22124327, 24403071, 26752685, 32049508, 19549727, 25416956, 32296183]; PJA2 [HINT, Lit-BM-17, SPIKE; PMID 21423175, 23652010, 19690564]; RALB [Cui2007, Wang]; REPS1 [Cui2007, Wang]; REPS2 [Cui2007, Wang]; RFWD3 [Lit-BM-17, SPIKE; PMID 19549727, 19690564]; RING1 [HINT, SPIKE; PMID 33589814, 36949045, 19549727]; RNF10 [HINT, SPIKE; PMID 33961781, 19549727]; RNF11 [HINT, IntAct, Lit-BM-17, SPIKE; PMID 14562029, 19549727, 19690564]; RNF111 [HINT, IntAct, Lit-BM-17; PMID 23530056, 19549727, 19690564, 25416956]; RNF114 [HINT, SPIKE; PMID 28625874, 19549727]; RNF115 [HuRI, IntAct, SPIKE; PMID 19690564, 25416956, 32296183]; RNF125 [InnateDB, Lit-BM-17; PMID 17460044, 17719635, 19549727]
- Binding partners, no direction known: RNF126 [HINT, HPRD, HuRI, IntAct, Lit-BM-17, SPIKE; PMID 23277564, 16189514, 19549727, 31515488]; RNF130 [HINT, Lit-BM-17; PMID 16549277, 19690564]; RNF146 [HINT, Lit-BM-17; PMID 21825151, 25327252]; RNF167 [HINT, SPIKE; PMID 33650289, 19690564]; RNF181 [HINT, Lit-BM-17, SPIKE; PMID 26711259, 19690564]; RNF185 [HINT, Lit-BM-17; PMID 24019521, 27485036, 19549727]; RNF2 [HINT, HuRI, IntAct, Lit-BM-17; PMID 16714294, 16943429, 18460542, 21676867, 21772249, 24457600, 24614341, 24980959, 25355358, 25519132, 26151332, 31093962, 34321665, 19549727, 32296183]; RNF25 [DIP, HINT, HuRI, IntAct, Lit-BM-17; PMID 16462746, 33961781, 19549727, 19690564, 32296183]; RNF4 [HINT, Lit-BM-17, SPIKE; PMID 23530056, 23560854, 27678051, 32360601, 33723063, 34868226, 19549727, 19690564]; RNF43 [HINT, Lit-BM-17; PMID 18313049, 19690564]; RNF5 [BioGRID, HINT, HPRD, HuRI, IntAct, Lit-BM-17, SPIKE; PMID 36737599, 14667819, 19549727, 25416956, 32296183, 16189514]; RNF8 [BioGRID, HINT; PMID 23233665, 18948756, 22373579, 28244869]; SIAH1 [HINT, Lit-BM-17, SPIKE; PMID 17420721, 19250734, 22483617, 19549727, 19690564]; STUB1 [BioGRID, HINT; PMID 22551455, 11743028, 19153604, 19713937, 19913553, 20618441, 20675402, 20704274, 20943656, 21518764, 21625540, 23625928, 23695783, 23696636, 23865999, 24043303, 25258038, 26280536, 27390342, 28059128, 28396517, 28757353, 32401531, 32483383, 33775711, 34057440, 35148989, 35398354, 36027913, 36755387]; TOPORS [HINT, Lit-BM-17, SPIKE; PMID 15247280, 19690564]; TRAF6 [HINT, IntAct, Lit-BM-17, SPIKE; PMID 17353931, 17709375, 19675569, 25527291, 19549727, 17145710]; TRIM17 [HINT, Lit-BM-17, SPIKE; PMID 21143188, 19549727]; TRIM2 [HINT, SPIKE; PMID 36481767, 19549727]; TRIM23 [HINT, InnateDB; PMID 15684077, 16413270, 28681414, 33957127, 20724660]; TRIM25 [HINT, Lit-BM-17, SPIKE; PMID 22350887, 29117863, 34445801, 19549727]; TRIM26 [HINT, SPIKE; PMID 34017102, 19549727]; TRIM27 [HINT, Lit-BM-17, SPIKE; PMID 21143188, 35670107, 19549727]; TRIM31 [HINT, Lit-BM-17, SPIKE; PMID 21143188, 34584221, 19549727]; TRIM39 [HPRD, HuRI, IntAct, SPIKE; PMID 16189514, 19549727, 25416956, 31515488]; TRIM5 [HINT, Lit-BM-17, SPIKE; PMID 18799573, 26212332, 19549727]; TRIM55 [HINT, Lit-BM-17; PMID 31628103, 36737649, 19549727, 22626734]; TRIM63 [HINT, SPIKE; PMID 23695782, 23695783, 25241935, 31628103, 19549727]; TRIM69 [BioGRID, HINT; PMID 23131556, 36741265]; UBA52 [DIP, HINT; PMID 20133640]; UBB [DIP, HINT; PMID 20133640, 27182664, 38242129]
- Binding partners, no direction known: UBC [BioGRID, DIP, HINT, Lit-BM-17; PMID 24446487, 20133640, 16543155, 17170710, 22551455, 24403071, 28190767, 30631154, 30884854, 30901564, 32747811, 34642328, 21900206]; UBE4A [BioGRID, HINT, Lit-BM-17, SPIKE; PMID 15611659, 19690564]; UBE4B [BioGRID, DIP, HINT, IntAct, Lit-BM-17; PMID 23550736, 20696396, 15466860, 20017557, 33362245]; UBOX5 [BioGRID, HINT, Lit-BM-17, SPIKE; PMID 11435423, 19549727]; UBTD1 [HINT, HuRI, Lit-BM-17; PMID 24211586]; UHRF2 [HINT, SPIKE; PMID 30392931, 19690564]; VHL [HINT, SPIKE; PMID 17353931, 32589900, 17145710]; WWP2 [BioGRID, HINT; PMID 33484499, 23644597, 25266661, 25723849, 33107021, 34732716, 35331737]; XIAP [HINT, InnateDB, Lit-BM-17, SPIKE; PMID 15200957, 21113135, 22185822, 23818254, 32994395, 15749826, 12525502, 19549727]; ZNRF1 [HINT, IntAct, Lit-BM-17, SPIKE; PMID 36949045, 19549727, 19690564]

Intercellular roles and location: intracellular, plasma membrane
NetPath pathways: Transforming growth factor beta (TGF-beta) receptor; Tumor necrosis factor (TNF) alpha

Target: UBE2D3
Identifier: P61077
Protein name: Ubiquitin-conjugating enzyme E2 D3